MNXR201869: reaction in the MetaNetX namespace

Reaction: (3R)-citramalate [side 1] + sulfate [side 2] = (3R)-citramalate [side 2] + sulfate [side 1]
Mass and charge balanced. Transport between compartments.
Compounds:
- (3R)-citramalate (MNXM1107724; chebi:30934), C5H6O5, charge -2, SMILES C[C@@](O)(CC(=O)[O-])C(=O)[O-]
- sulfate (MNXM58; chebi:16189), O4S, charge -2, SMILES O=S(=O)([O-])[O-]

The same reaction in each source database:
- Rhea 73227: (3R)-citramalate(in) + sulfate(out) = (3R)-citramalate(out) + sulfate(in)
